EC 3.1.3.4: phosphatidate phosphatase (BRENDA) (part 5 of 14)
Reaction: a 1,2-diacylglycerol 3-phosphate + H2O = a 1,2-diacyl-sn-glycerol + phosphate

Inhibitors (-):
- CHAPS-insoluble LPP1 is resistant to the actin-disrupting drug cytochalasin D. CHAPS-resistant floating complexes containing LPP1 are sensitive to cholesterol depletion; Homo sapiens [Kai 2006]
- PAP-1 chemical inhibition does not reduce the synergistic activation of group IVA phospholipase A2; Mus musculus [Grkovich 2009]
- caspase3/7 inhibitor N-acetyl-Asp-Glu-Val-Asp-CHO blocks cellular effects of lysophosphatidic acid and sphingosine 1-phosphate on p42/p44 MAPK pathway; Homo sapiens [Long 2005]
- epinephrine and oleic acid promote dephosphorylation of lipin 1, insulin and epinephrine control lipin primarily by changing localization rather than intrinsic PAP activity, overview; Mus musculus [Harris 2007]
- insensitive to inhibition by the alkylating agent N-ethyl maleimide; Homo sapiens, Rattus norvegicus [McDermott 2006]
- light inhibition of PAP2 in ROS is a transducin-mediated mechanism; Bos taurus [Pasquare 2000]
- light regulation of the lipid phosphate phosphatases, overview; Bos taurus [Pasquare 2008]
- mitotic phosphorylation of lipin 1 inhibits its phosphatidic acid phosphatase activity; Homo sapiens [Grimsey 2008]
- mitotic phosphorylation of lipin 2 inhibits its phosphatidic acid phosphatase activity; Mus musculus [Grimsey 2008]
- no effect on the enzyme forms by choline; Saccharomyces cerevisiae [Carman 1997]
- no inhibition by N-ethylmaleimide; Parageobacillus toebii [Zhang 2008a]
- no inhibition by NEM; Drosophila melanogaster, Homo sapiens, Mus musculus, Rattus norvegicus [Pyne 2004]
- phosphorylation inhibits activity, phosphorylation of lipin 1 on multiple sites correlates with a decrease of its microsomal-bound pool; Mus musculus [Siniossoglou 2009]
- phosphorylation of Pah1p inhibits its PAP1 activity. Pah1p is phosphorylated in vivo on at least 12 sites, including seven Ser/Thr-Pro (S/T-P) motifs. Pah1p is phosphorylated in mitotic cells in a Cdk1/Cdc28p-dependent manner. Mutations in the Nem1p-Spo7p complex result in hyperphosphorylation of Pah1p; Saccharomyces cerevisiae [Siniossoglou 2009]
- presence of EDTA or EGTA does not significantly affect enzyme activity; Momordica charantia [Cao 2014]
- the enzyme is insensitive to N-ethylmaleimide; the enzyme is insensitive to N-ethylmaleimide; the enzyme is insensitive to N-ethylmaleimide; Eimeria tenella [Guo 2015]
- the isozymes are not affected by wounding or by treatment with jasmonic acid; Vigna unguiculata [Franca 2008]
- the presqualene diphosphate phosphatase is a potent Mg2+-independent, NEM-insensitive type II PAP; Homo sapiens [Theofilopoulos 2008]
- 1,10-phenanthroline; Rattus norvegicus [Butterwith 1984]
- 1,2-diacylglycerol; Sus scrofa, Rattus norvegicus [Kanoh 1992, Fleming 1995]
- 2,2'-dithiodipyridine (9 mM, 90% inhibition of Mg2+-dependent enzyme, 16% inhibition of Mg2+-independent enzyme); Rattus norvegicus [Jamdar 1994]
- 4,4'-dithiodipyridine (9.0 mM, 96% inhibition of Mg2+-dependent enzyme, 20% inhibition of Mg2+-independent enzyme); Rattus norvegicus [Jamdar 1994]
- 4-chlormercuriphenylsulfonic acid; Saccharomyces cerevisiae [Oshiro 2003]
- 5,5'-dithiobis(2-nitrobenzoic acid) (0.2 mM, 80% inhibition of Mg2+-dependent enzyme, no inhibition of Mg2+-independent enzyme); Rattus norvegicus [Jamdar 1994]
- amphiphilic amines; Rattus norvegicus [Fleming 1995]
- ATP; Saccharomyces cerevisiae [Carman 2019b]
- ATP (complex inhibition of the 104-kDa enzyme form, inhibition of the 45-kDa enzyme form, inhibition by nucleotides involves the chelation of Mg2+ ions); Saccharomyces cerevisiae [Carman 1997]
- ATP (half-maximal inhibition at 0.2 mM); Rattus norvegicus [Berglund 1989]
- ATP (the mechanism of inhibition by ATP is complex, affecting both the Vmax and Km for phosphatidic acid, competitive to Mg2+ and involving the chelation of the cofactor); Saccharomyces cerevisiae [Carman 2009a]
- Be2+; Sus scrofa [Spitzer 1978]
- bromoenol lactone; Mus musculus [Grkovich 2009]
- bromoenol lactone (bromoenol lactone-induced apoptosis is accompanied by a very strong inhibition of PAP-1-regulated events, such as incorporation of choline into phospholipids and de novo incorporation of arachidonic acid into triacylglycerol); Homo sapiens [Fuentes 2003]
- bromoenol lactone (i.e. BEL OR U-73122); Homo sapiens [Albert 2008]
- bromoenol lactone (inhibition of PAP-1); Homo sapiens [Grkovich 2006]
- bromoenol lactone (selective inhibition of PAP1); Saccharomyces cerevisiae [Carman 2006]
- Butane-2,3-dione; Rattus norvegicus [Butterwith 1984]
- Ca2+; Rattus norvegicus, Sus scrofa, Vicia faba, Saccharomyces cerevisiae [Ravinuthala 1978, Kanoh 1992, Kocsis 1996, Oshiro 2003]
- Ca2+ (1 mM, 10% inhibition); Bos taurus [Pasquare de Garcia 1986]
- Ca2+ (10 mM, 60% inhibition of PAP-2); Rattus norvegicus [Nanjundan 2000]
- Ca2+ (IC50: 15 mM, reaction with phosphatidic acid. IC50: 7.1 mM, reaction with diacylglycerol diphosphate. IC50: 8.2 mM, reaction with lysophosphatidic acid); Saccharomyces cerevisiae [Furneisen 2000]
- Ca2+ (activity with aqueously dispersed phosphatidic acid); Rattus norvegicus [Yeung 1979]
- Ca2+ (inhibition at optimal concentrations of Mg2+); Rattus norvegicus [Bowley 1977]
- Cd2+; Acholeplasma laidlawii [Berg 1997]
- ceramide 1-phosphate; Rattus norvegicus [Nanjundan 2000]
- chlorpromazine; Rattus norvegicus, Sus scrofa [Martin 1987, Kanoh 1992]
- chlorpromazine (55% inhibition at equimolar concentration of substrate, PAP-2); Rattus norvegicus [Nanjundan 2000]
- chlorpromazine (competitive inhibition at optimal concentrations of Mg2+); Rattus norvegicus [Bowley 1977]
- Co2+; Saccharomyces cerevisiae [Oshiro 2003]
- Co2+ (IC50: 0.029 mM, reaction with phosphatidic acid. IC50: 1.1 mM, reaction with diacylglycerol diphosphate. IC50: 1.2 mM, reaction with lysophosphatidic acid); Saccharomyces cerevisiae [Furneisen 2000]
- CTP; Rattus norvegicus, Saccharomyces cerevisiae [Berglund 1989, Carman 2019b]
- CTP (complex inhibition of the 104-kDa enzyme form, inhibition of the 45-kDa enzyme form, inhibition by nucleotides involves the chelation of Mg2+ ions); Saccharomyces cerevisiae [Carman 1997]
- CTP (the mechanism of inhibition by CTP is complex, affecting both the Vmax and Km for phosphatidic acid, competitive to Mg2+ and involving the chelation of the cofactor); Saccharomyces cerevisiae [Carman 2009a]
- CuSO4; Momordica charantia [Cao 2014]
- cystamine dihydrochloride (1 mM, 25% inhibition of Mg2+-dependent enzyme, 8% inhibition of Mg2+-independent enzyme); Rattus norvegicus [Jamdar 1994]
- diacylglycerol; Rattus norvegicus [Nanjundan 2000]
- diacylglycerol (DPP1-encoded PAP2 enzyme is inhibited by CDP-DAG); Saccharomyces cerevisiae [Carman 2006]
- diacylglycerol diphosphate; Saccharomyces cerevisiae [Carman 2007]
- diacylglycerol diphosphate (competitive with respect to phosphatidic acid); Saccharomyces cerevisiae [Furneisen 2000]
- diacylglycerol diphosphate (conpetitive versus phosphatidate); Saccharomyces cerevisiae [Oshiro 2003]
- dihydrosphingosine; Homo sapiens [English 1997]
- dimethylsphingosine; Homo sapiens [English 1997]
- DMSO (addition to the reaction mixture results in a dose-dependent inhibition of PAP1 activity, 25% loss of PAP1 activity at a 1% concentration); Saccharomyces cerevisiae [Havriluk 2008]
- EDTA (1.0-2.0 mM, complete loss of cytosolic activity, reduced microsomal activity); Rattus norvegicus [Casola 1979]
- EDTA (50 mM, 70% inhibition); Bos taurus [Pasquare de Garcia 1986]
- EDTA (complete inhibition at 2 mM); Saccharomyces cerevisiae [Fakas 2011]
- EDTA (inhibition of hydrolysis of phosphatidate bound to microsomal membrane or phosphatidate in sonicated dispersion of organic solvent-disrupted microsomes, no effect on hydrolysis of phosphatidate dispersed in sonicated microsomal lipid); Rattus norvegicus [Ide 1985]
- EDTA (inhibits activity with membrane-bound phosphatidic acid in the cytosol by 65%, the activity with aqueously dispersed phosphatidic acid is inhibited 10%); Rattus norvegicus [Casola 1981]
- epinephrine (promotes dephosphorylation of lipin, but has no effect on PAP activity, markedly decreases amounts of lipin and PAP activity in the soluble fraction); Mus musculus [Harris 2007]
- ethanol (inhibition of PAP-1); Homo sapiens [Grkovich 2006]
- F-; Rattus norvegicus, Homo sapiens [Ravinuthala 1978, Taylor 1993]
- F- (50 mM, 80% inhibition); Bos taurus [Pasquare de Garcia 1986]
- F- (50 mM, 90% inhibition); Rattus norvegicus [Hosaka 1975]
- F- (NaF); Sus scrofa, Homo sapiens [Kanoh 1992, English 1997]
- F- (PAP-2); Rattus norvegicus [Nanjundan 2000]
- F- (activity with aqueously dispersed phosphatidic acid); Rattus norvegicus [Yeung 1979]
- F- (enzyme form PAP2); Rattus norvegicus [Fleming 1995]
- FeSO4; Momordica charantia [Cao 2014]
- GTP; Rattus norvegicus [Berglund 1989]
- Hg2+; Acholeplasma laidlawii [Berg 1997]
- HgCl2; Saccharomyces cerevisiae [Furneisen 2000]
- Insulin (markedly decreases the amounts of lipin and PAP activity in microsomes, effects of insulin are attenuated by rapamycin or by inhibiting PI 3 kinase); Mus musculus [Harris 2007]
- Insulin (phosphorylation inhibits activity, lipin 1 is phosphorylated in response to insulin treatment in adipocytes in an mTOR-dependent manner); Rattus norvegicus [Siniossoglou 2009]
- linoleate; Rattus norvegicus [Elabbadi 2002]
- lysophosphatidic acid; Rattus norvegicus [Nanjundan 2000]
- lysophosphatidylethanolamine; Rattus norvegicus [Humble 1991]
- lysophosphatidylglycerol; Rattus norvegicus [Humble 1991]
- Mg2+; Spinacia oleracea [Malherbe 1995]
- Mg2+ (15 mM MgCl2, 10-20% inhibition of PAP-2); Rattus norvegicus [Nanjundan 2000]
- Mg2+ (2.5 mM, slight inhibition); Bos taurus [Pasquare de Garcia 1986]
- Mg2+ (MgCl2); Homo sapiens [English 1997]
- Mg2+ (about 75% inhibition at 20 mM, isozyme LPPgamma; about 95% inhibition at 20 mM, isozyme LPPepsilon1); Arabidopsis thaliana [Nakamura 2007]
- Mg2+ (above 5 mM); Rattus norvegicus [Casola 1979]
- Mg2+ (at high concentrations, activity with aqueously dispersed phosphatidic acid); Rattus norvegicus [Yeung 1979]
- Mg2+ (inhibition of reaction with diacylglycerol diphosphate. Little effect on reaction with lysophosphatidic acid and phosphatidic acid); Saccharomyces cerevisiae [Furneisen 2000]
- Mn2+; Sus scrofa, Rattus norvegicus, Spinacia oleracea, Saccharomyces cerevisiae [Kanoh 1992, Fleming 1995, Malherbe 1995, Oshiro 2003]
- Mn2+ (IC50: 0.066 mM, reaction with phosphatidic acid. IC50: 0.01 mM, reaction with diacylglycerol diphosphate. IC50: 0.091 mM, reaction with lysophosphatidic acid); Saccharomyces cerevisiae [Furneisen 2000]
- Mn2+ (above 0.1 mM, when assayed in presence of 5 mM MgCl2); Rattus norvegicus [Butterwith 1984]
- Mn2+ (activity with aqueously dispersed phosphatidic acid); Rattus norvegicus [Yeung 1979]
- monoacylglycerol; Rattus norvegicus [Nanjundan 2000]
- N,N'-p-phenylenedimaleimide (0.4 mM, 44% inhibition of Mg2+-dependent enzyme, 7% inhibition of Mg2+-independent enzyme); Rattus norvegicus [Jamdar 1994]
- N-ethylmaleimide; Homo sapiens, Mus musculus, Rattus norvegicus, Saccharomyces cerevisiae [Reue 2008]
- N-ethylmaleimide (inhibition of the 45-kDa and 104-kDa enzyme forms); Saccharomyces cerevisiae [Carman 1997]
- N-ethylmaleimide (potent inhibitor); Yarrowia lipolytica [Hardman 2017]
- Na3VO4 (2 mM, about 90% inhibition); Momordica charantia [Cao 2014]
- NaF; Momordica charantia [Cao 2014]
- NaF (5 mM, 21% inhibition of reaction with phosphatidic acid, 30% inhibition of reaction with diacylglycerol diphosphate and 44% inhibition of the reaction with lysophosphatidic acid); Saccharomyces cerevisiae [Furneisen 2000]
- NEM; Rattus norvegicus, Saccharomyces cerevisiae [Wells 1986, Butterwith 1984, Carman 1997, Carman 2007]
- NEM (1 mM, 80% inhibition of Mg2+-dependent enzyme, 10% inhibition of Mg2+-independent enzyme); Rattus norvegicus [Jamdar 1994]
- NEM (2 mM, complete inhibition of PAP-1. NEM, up to 8 mM has little effect on PAP-2); Rattus norvegicus [Nanjundan 2000]
- NEM (45000 Da enzyme form, at 1 mM); Saccharomyces cerevisiae [Morlock 1991]
- NEM (70% inhibition of isozyme PAP-1; 70% inhibition of isozyme PAP-1, 30% inhibition of isozyme PAP-2); Rattus norvegicus [Burgdorf 2008]
- NEM (IC50: 0.23 mM, reaction with phosphatidic acid. IC50: 0.12 mM, reaction with diacylglycerol diphosphate. IC50: 0.17 mM, reaction with lysophosphatidic acid); Saccharomyces cerevisiae [Furneisen 2000]
- NEM (inhibition of PAP-1); Homo sapiens [Grkovich 2006]
- NEM (inhibition of cytosolic and light membrane activity); Homo sapiens [Taylor 1993]
- NEM (inhibition of isozyme DPPL1; inhibition of isozyme DPPL2); Homo sapiens [Takeuchi 2007]
- NEM (isozyme PAP1 is sensitive to NEM, while isozyme PAP2 is not); Rattus norvegicus [Pasquare 2004]
- NEM (no inhibition); Sus scrofa, Rattus norvegicus, Homo sapiens [Kanoh 1992, Fleming 1995, English 1997]
- NEM (potent inhibition of LPP1); Saccharomyces cerevisiae [Oshiro 2003]
- NEM (the Mg2+-dependent enzyme form is inhibited, the Mg2+-independent enzyme form is not inhibited); Rattus norvegicus [Martin 1991]
- NEM (the Mg2+-dependent enzyme is inhibited, the Mg2+-independent enzyme is unaffected); Rattus norvegicus [Jamdar 1984]
- NEM (the enzyme from plasma membrane is insensitive to inhibition, the enzyme from cytosol and microsomes is sensitive to NEM); Homo sapiens [Day 1993]
- NEM (the yeast DPP1-encoded PAP2 activity is insensitive to NEM, whereas LPP1-encoded PAP2 activity is sensitive to NEM); Saccharomyces cerevisiae [Carman 2006]
- octylglucoside; Rattus norvegicus [Humble 1991]
- oleate (reversed by phosphatidic acid and albumin); Rattus norvegicus [Elabbadi 2002]
- oleic acid (promotes dephosphorylation of lipin, but has no effect on PAP activity, markedly decreases amounts of lipin and PAP activity in the soluble fraction); Mus musculus [Harris 2007]
- oleoyl-CoA; Rattus norvegicus [Elabbadi 2002]
- p-chloromercuriphenylsulfonic acid; Saccharomyces cerevisiae [Furneisen 2000]
- p-chloromercuriphenylsulfonic acid (45000 Da enzyme form, at 1 mM); Saccharomyces cerevisiae [Morlock 1991]
- p-nitrophenyl phosphate (inhibits hydrolysis of phosphatidic acid); Acholeplasma laidlawii [Berg 1997]
- palmitate (1 mM, 30% inhibition); Rattus norvegicus [Elabbadi 2002]
- PCMB; Rattus norvegicus [Butterwith 1984]
- PCMB (0.05 mM, 90% inhibition); Rattus norvegicus [Hosaka 1975]
- Phenylglyoxal; Saccharomyces cerevisiae [Oshiro 2003]
- Phenylglyoxal (IC50: 7 mM, reaction with phosphatidic acid. IC50: 3.4 mM, reaction with diacylglycerol diphosphate. IC50: 2.5 mM, reaction with lysophosphatidic acid); Saccharomyces cerevisiae [Furneisen 2000]
- Phenylglyoxal (inhibition of the 45-kDa and 104-kDa enzyme forms); Saccharomyces cerevisiae [Carman 1997]
- Phenylglyoxal (inhibition of the 45000 Da enzyme form and the 104000 Da enzyme form); Saccharomyces cerevisiae [Morlock 1991]
- Phenylglyoxal (is an arginine reactive compound, inhibits PAP1 activity in dose-dependent manner); Saccharomyces cerevisiae [Havriluk 2008]
- phosphatidate (conpetitive versus diacylglycerol diphosphate); Saccharomyces cerevisiae [Oshiro 2003]
- phosphatidic acid (competitive inhibition); Homo sapiens [English 1997]
- phosphatidic acid (competitive with respect to diacylglycerol diphosphate); Saccharomyces cerevisiae [Furneisen 2000]
- phosphatidic acid (substrate inhibition); Saccharomyces cerevisiae [Carman 2007]
- phosphatidylcholine (slight inhibition of cytosolic activity); Rattus norvegicus [Casola 1979]
- phosphatidylglycerol (0.7 mg/ml, 75% inhibition); Rattus norvegicus [Humble 1991]
- phosphatidylinositol; Rattus norvegicus [Humble 1991]
- phosphatidylserine; Rattus norvegicus [Humble 1991]
- phytosphingosine; Saccharomyces cerevisiae [Wu 2000, Carman 2019b]
- phytosphingosine (inhibition of PAH1); Saccharomyces cerevisiae [Carman 2009a]
- propanolol; Sus scrofa, Homo sapiens [Kanoh 1992, English 1997]
- propanolol (effective inhibitor of type 1 phosphatidic acid phosphatase, modest inhibitor of phosphatidic acid phosphatase PAP-2a, PAP-2b and PAP-2c); Homo sapiens [Roberts 1998]
- propanolol (inhibition of the 45000 Da enzyme form and the 104000 Da enzyme form); Saccharomyces cerevisiae [Morlock 1991]
- propanolol (partial); Rattus norvegicus [Fleming 1995]
- propanolol (slight stimulation); Bos taurus [Pasquare 1993]
- propranolol; Homo sapiens, Mus musculus [Albert 2008, Grkovich 2009]
- propranolol (IC50: 2.51 mM, reaction with phosphatidic acid. IC50: 1.68 mM, reaction with diacylglycerol diphosphate. IC50: 7.17 mM, reaction with lysophosphatidic acid); Saccharomyces cerevisiae [Furneisen 2000]
- propranolol (inhibition of PAP-1); Homo sapiens [Grkovich 2006]
- propranolol (inhibition of the 45-kDa and 104-kDa enzyme forms); Saccharomyces cerevisiae [Carman 1997]
- propranolol (interacts with the Mg2+-binding site of the enzyme, inhibits PAP1 activity in dose-dependent manner); Saccharomyces cerevisiae [Havriluk 2008]
- propranolol (moderately effective inhibitor of LPP activity); Homo sapiens [McDermott 2006]
- psychosine; Saccharomyces cerevisiae [Wu 2000]
- RNAi2 (reduces expression levels of LPR1 by ca. 60% in SK-OV-3 cells); Homo sapiens [Sigal 2007]
- SDS (1%, strong inhibition); Parageobacillus toebii [Zhang 2008a]
- shRNA (lipin 2 shRNA treatment significantly reduces hepatocyte PAP-1 activity in both wild-type and fld hepatocytes); Mus musculus [Han 2010]
- siRNA (decrease of LPP1 mRNA by ca. 90%, knockdown of endogenous LPP1 activity by about 50% and increase of lyso-phosphatidic acid-induced migration); Rattus norvegicus [Pilquil 2006]
- siRNA (rat2 fibroblasts treated with siRNA for LPP1 show about a 60% decrease in mRNA for the targeted LPP); Mus musculus [Morris 2006]
- siRNA (rat2 fibroblasts treated with siRNA for LPP2 show a ca. 60% decrease in mRNA for the targeted LPP); Homo sapiens [Morris 2006]
- sodium cholate; Rattus norvegicus [Humble 1991]
- spermidine trihydrochloride (7% inhibition at equimolar concentration of substrate, PAP-2); Rattus norvegicus [Nanjundan 2000]
- spermine (55% inhibition at equimolar concentration of substrate, PAP-2); Rattus norvegicus [Nanjundan 2000]
- spermine (above 1 mM); Rattus norvegicus [Jamdar 1983]
- sphinganine; Saccharomyces cerevisiae [Wu 2000]
- sphinganine (inhibition of PAH1); Saccharomyces cerevisiae [Carman 2009a]
- sphingomyelin (72% inhibition at equimolar concentration with pure phosphatidic acid. No effect with equimolar concentrations of phosphatidic acid mixed with phosphatidylcholine); Rattus norvegicus [Nanjundan 2000]
- sphingosine; Homo sapiens, Sus scrofa, Saccharomyces cerevisiae [Roberts 1998, Kanoh 1992, English 1997, Wu 2000]
- sphingosine (93% inhibition at equimolar concentration with pure phosphatidic acid. 29% inhibition with equimolar concentrations of phosphatidic acid mixed with phosphatidylcholine); Rattus norvegicus [Nanjundan 2000]
- sphingosine (inhibition of PAH1); Saccharomyces cerevisiae [Carman 2009a]
- sphingosine 1-phosphate; Rattus norvegicus [Nanjundan 2000]
- Stearylamine; Saccharomyces cerevisiae [Wu 2000]
- thimerosal (0.5 mM, 85% inhibition of Mg2+-dependent enzyme, 12% inhibition of Mg2+-independent enzyme); Rattus norvegicus [Jamdar 1994]
- Triton X-100; Momordica charantia [Cao 2014]
- Triton X-100 (slight depression of activity with aqueously dispersed phosphatidic acid); Rattus norvegicus [Casola 1981]
- Tween 20; Rattus norvegicus [Humble 1991]
- Tween 20 (hydrolysis of phosphatidate bound to microsomal membrane in presence of optimal concentration of 8 mM); Rattus norvegicus [Ide 1985]
- vanadate (10 mM, strong inhibition); Parageobacillus toebii [Zhang 2008a]
- Zn2+; Homo sapiens, Sus scrofa, Acholeplasma laidlawii, Rattus norvegicus, Spinacia oleracea, Saccharomyces cerevisiae [Roberts 1998, Kanoh 1992, Berg 1997, Fleming 1995, Malherbe 1995, Oshiro 2003]
- Zn2+ (PAP2 activity is also inhibited by Zn2+ ions in a mechanism that involves the formation of DGPP-Zn2+ complexes); Saccharomyces cerevisiae [Carman 2006]
- Zn2+ (above 0.1 mM, when assayed in presence of 5 mM MgCl2); Rattus norvegicus [Butterwith 1984]
- Zn2+ (strong inhibition); Parageobacillus toebii [Zhang 2008a]
- Zn2+ (zinc depletion increases the enzyme activity in vivo, stress condition of zinc depletion induces DPP1 expression); Saccharomyces cerevisiae [Han 2004]
- ZnCl2; Saccharomyces cerevisiae [Furneisen 2000]
- Zwitterionic phospholipids (slight inhibition); Saccharomyces cerevisiae [Carman 1997]

References:
[Berglund 1989] Berglund, L.; Björkhem, I.; Angelin, B.; Einarsson, K. Activation of rat liver cytosolic phosphatidic acid phosphatase by nucleoside diphosphates (1989), Biochim. Biophys. Acta, 1002, 382-387.
[Martin 1987] Martin, A.; Hales, P.; Brindley, D.N. A rapid assay for measuring the activity and the Mg2+ and Ca2+ requirements of phosphatidate phosphohydrolase in cytosolic and microsomal fractions of rat liver (1987), Biochem. J., 245, 347-355.
[Wells 1986] Wells, G.N.; Osborne, L.J.; Jamdar, S.C Isolation and characterization of multiple forms of Mg2+-dependent phosphatidate phosphohydrolase from rat adipose cytosol (1986), Biochim. Biophys. Acta, 878, 225-237.
[Pasquare de Garcia 1986] Pasquare de Garcia, S.J.; Giusto, N.M. Phosphatidate phosphatase activity in isolated rod outer segment from bovine retina (1986), Biochim. Biophys. Acta, 875, 195-202.
[Ide 1985] Ide, H.; Nakazawa, Y. Phosphatidate phosphatase in rat liver: the relationship between the activities with membrane-bound phosphatidate and aqueous dispersion of phosphatidate (1985), J. Biochem., 97, 45-54.
[Jamdar 1984] Jamdar, S.C.; Osborne, L.J.; Wells, G.N. Glycerolipid biosynthesis in rat adipose tissue 12. Properties of Mg2+-dependent and -independent phosphatidate phosphohydrolase (1984), Arch. Biochem. Biophys., 233, 370-377.
[Butterwith 1984] Butterwith, S.C.; Hopewell, R.; Brindley, D.N. Partial purification and characterization of the soluble phosphatidate phosphohydrolase of rat liver (1984), Biochem. J., 220, 825-833.
[Jamdar 1983] Jamdar, S.C.; Osborne, L.J. Glycerolipid biosynthesis in rat adipose tissue. 11. Effects of polyamines on Mg2+-dependent phosphatidate phosphohydrolase (1983), Biochim. Biophys. Acta, 752, 79-88.
[Casola 1981] Casola, P.G.; Possmayer, F. Separation and characterization of the membrane-bound and aqueously dispersed phosphatidate phosphatidic acid phosphohydrolase activities in rat lung (1981), Biochim. Biophys. Acta, 664, 298-315.
[Yeung 1979] Yeung, A.; Casola, P.G.; Wong, C.; Fellows, J.F.; Possmayer, F. Pulmonary phosphatidic acid phosphatase. A comparative study of the aqueously dispersed phosphatidate-dependent and membrane-bound phosphatidate-dependent phosphatidic acid phosphatase activities of rat lung (1979), Biochim. Biophys. Acta, 574, 226-239.
[Casola 1979] Casola, P.G.; Possmayer, F. Pulmonary phosphatidic acid phosphatase. Properties of membrane-bound phosphatidate-dependent phosphatidic acid phosphatase in rat lung (1979), Biochim. Biophys. Acta, 574, 212-225.
[Spitzer 1978] Spitzer, H.L.; Johnston, J.M. Characterization of phosphatidate phosphohydrolase activity associated with isolated lamellar bodies (1978), Biochim. Biophys. Acta, 531, 275-285.
[Ravinuthala 1978] Ravinuthala, H.R.; Miller, J.C.; Weinhold, P.A. Phosphatidate phosphatase: activity and properties in fetal and adult rat lung (1978), Biochim. Biophys. Acta, 530, 347-356.
[Bowley 1977] Bowley, M.; Cooling, J.; Burditt, S.L.; Brindley, D.N. The effects of amphiphilic cationic drugs and inorganic cations on the activity of phosphatidate phosphohydrolase (1977), Biochem. J., 165, 447-454.
[Carman 1997] Carman, G.M. Phosphatidate phosphatases and diacylglycerol pyrophosphate phosphatases in Saccharomyces cerevisiae and Escherichia coli (1997), Biochim. Biophys. Acta, 1348, 45-55.
[Hosaka 1975] Hosaka, K.; Yamashita, S.; Numa, S. Partial purification, properties, and subcellular distribution of rat liver phosphatidate phosphatase (1975), J. Biochem., 77, 501-509.
[Roberts 1998] Roberts, R.; Sciorra, V.A.; Morris, A.J. Human type 2 phosphatidic acid phosphohydrolases. Substrate specificity of the type 2a, 2b, and 2c enzymes and cell surface activity of the 2a isoform (1998), J. Biol. Chem., 273, 22059-22067.
[Jamdar 1994] Jamdar, S.C.; Cao, W.F. Properties of phosphatidate phosphohydrolase in rat adipose tissue (1994), Biochem. J., 301, 793-799.
[Kanoh 1992] Kanoh, H.; Imai, S.; Yamada, K.; Sakane, F. Purification and properties of phosphatidic acid phosphatase from porcine thymus membranes (1992), J. Biol. Chem., 267, 25309-25314.
[Taylor 1993] Taylor, G.S.; Ladd, A.; James, J.; Greene, B.; English, D. Characterization of phosphatidic acid phosphohydrolase in neutrophil subcellular fractions (1993), Biochim. Biophys. Acta, 1175, 219-224.
[Day 1993] Day, C.P.; Burt, A.D.; Brown, A.S.M.; Bennett, M.K.; Farrell, D.J.; James, O.F.W.; Yeaman, S.J. Plasma membrane form of phosphatidate phosphohydrolase: a possible role in signal transduction during liver fibrogenesis (1993), Clin. Sci., 85, 281-287.
[Martin 1991] Martin, A.; Gomez-Munoz, A.; Jamal, Z.; Brindley, D.N. Characterization and assay of phosphatidate phosphatase (1991), Methods Enzymol., 197, 553-563.
[Berg 1997] Berg, S.; Wieslander, A. Purification of a phosphatase which hydrolyzes phosphatidic acid, a key intermediate in glucolipid synthesis in Acholeplasma laidlawii A membranes (1997), Biochim. Biophys. Acta, 1330, 225-232.
[Morlock 1991] Morlock, K.R.; McLaughlin, J.J.; Lin, Y.P.; Carman, G.M. Phosphatidate phosphatase from Saccharomyces cerevisiae. Isolation of 45- and 104-kDa forms of the enzyme that are differentially regulated by inositol (1991), J. Biol. Chem., 266, 3586-3593.
[Pasquare 1993] Pasquare, S.J.; Giusto, N.M. Differential properties of phosphatidate phosphohydrolase and diacylglyceride lipase activities in retinal subcellular fractions and rod outer segments (1993), Comp. Biochem. Physiol. B, 104, 141-148.
[Humble 1991] Humble, E.; Berglund, L. Stimulation and inhibition of the activity of rat liver cytosolic phosphatidate phosphohydrolase by various phospholipids (1991), J. Lipid Res., 32, 1869-1873.
[Kocsis 1996] Kocsis, M.G.; Weselake, R.J. Phosphatidate phosphatases of mammals, yeast, and higher plants (1996), Lipids, 31, 785-802.
[Fleming 1995] Fleming, I.N.; Yeaman, S.J. Purification and characterization of N-ethylmaleimide-insensitive phosphatidic acid phosphohydrolase (PAP2) from rat liver (1995), Biochem. J., 308, 983-989.
[English 1997] English, D.; Martin, M.; Harvea, K.A.; Akard, L.P.; Allen, R.; Widlanski, T.S.; Garcia, J.G.; Siddiqui, R.A. Characterization and purification of neutrophil ecto-phosphatidic acid phosphohydrolase (1997), Biochem. J., 324, 941-950.
[Malherbe 1995] Malherbe, A.; Block, M.A.; Douce, R.; Joyard, J. Solubilization and biochemical properties of phosphatidate phosphatase from spinach chloroplast envelope membranes (1995), Plant Physiol. Biochem., 33, 149-161.
[Pasquare 2000] Pasquare, S.J.; Salvador, G.A.; Roque, M.E.; Giusto, N.M. Effect of light on phosphatidate phosphohydrolase activity of retina rod outer segments: the role of transducin (2000), Arch. Biochem. Biophys., 379, 299-306.
[Furneisen 2000] Furneisen, J.M.; Carman, G.M. Enzymological properties of the LPP1-encoded lipid phosphatase from Saccharomyces cerevisiae (2000), Biochim. Biophys. Acta, 1484, 71-82.
[Nanjundan 2000] Nanjundan, M.; Possmayer, F. Characterization of the pulmonary N-ethylmaleimide-insensitive phosphatidate phosphohydrolase (2000), Exp. Lung Res., 26, 361-381.
[Fuentes 2003] Fuentes, L.; Perez, R.; Nieto, M.L.; Balsinde, J.; Balboa, M.A. Bromoenol lactone promotes cell death by a mechanism involving phosphatidate phosphohydrolase-1 rather than calcium-independent phospholipase A2 (2003), J. Biol. Chem., 278, 44683-44690.
[Elabbadi 2002] Elabbadi, N.; Day, C.P.; Virden, R.; Yeaman, S.J. Regulation of phosphatidic acid phosphohydrolase 1 by fatty acids (2002), Lipids, 37, 69-73.
[Wu 2000] Wu, W.I.; Carman, G.M. Kinetic analysis of sphingoid base inhibition of yeast phosphatidate phosphatase (2000), Methods Enzymol., 312, 373-380.
[Long 2005] Long, J.; Darroch, P.; Wan, K.F.; Kong, K.C.; Ktistakis, N.; Pyne, N.J.; Pyne, S. Regulation of cell survival by lipid phosphate phosphatases involves the modulation of intracellular phosphatidic acid and sphingosine 1-phosphate pools (2005), Biochem. J., 391, 25-32.
[Pasquare 2004] Pasquare, S.J.; Salvador, G.A.; Giusto, N.M. Phospholipase D and phosphatidate phosphohydrolase activities in rat cerebellum during aging (2004), Lipids, 39, 553-560.
[Pyne 2004] Pyne, S.; Kong, K.C.; Darroch, P.I. Lysophosphatidic acid and sphingosine 1-phosphate biology: the role of lipid phosphate phosphatases (2004), Semin. Cell Dev. Biol., 15, 491-501.
[Burgdorf 2008] Burgdorf, C.; Prey, A.; Richardt, G.; Kurz, T. A HPLC-fluorescence detection method for determination of phosphatidic acid phosphohydrolase activity: application in human myocardium (2008), Anal. Biochem., 374, 291-297.
[Oshiro 2003] Oshiro, J.; Han, G.S.; Carman, G.M. Diacylglycerol pyrophosphate phosphatase in Saccharomyces cerevisiae (2003), Biochim. Biophys. Acta, 1635, 1-9.
[Takeuchi 2007] Takeuchi, M.; Harigai, M.; Momohara, S.; Ball, E.; Abe, J.; Furuichi, K.; Kamatani, N. Cloning and characterization of DPPL1 and DPPL2, representatives of a novel type of mammalian phosphatidate phosphatase (2007), Gene, 399, 174-180.
[Kai 2006] Kai, M.; Sakane, F.; Jia, Y.; Imai, S.; Yasuda, S.; Kanoh, H. Lipid phosphate phosphatases 1 and 3 are localized in distinct lipid rafts (2006), J. Biochem., 140, 677-686.
[Han 2004] Han, G.S.; Johnston, C.N.; Carman, G.M. Vacuole membrane topography of the DPP1-encoded diacylglycerol pyrophosphate phosphatase catalytic site from Saccharomyces cerevisiae (2004), J. Biol. Chem., 279, 5338-5345.
[Grkovich 2006] Grkovich, A.; Johnson, C.A.; Buczynski, M.W.; Dennis, E.A. Lipopolysaccharide-induced cyclooxygenase-2 expression in human U937 macrophages is phosphatidic acid phosphohydrolase-1-dependent (2006), J. Biol. Chem., 281, 32978-32987.
[Pilquil 2006] Pilquil, C.; Dewald, J.; Cherney, A.; Gorshkova, I.; Tigyi, G.; English, D.; Natarajan, V.; Brindley, D.N. Lipid phosphate phosphatase-1 regulates lysophosphatidate-induced fibroblast migration by controlling phospholipase D2-dependent phosphatidate generation (2006), J. Biol. Chem., 281, 38418-38429.
[Morris 2006] Morris, K.E.; Schang, L.M.; Brindley, D.N. Lipid phosphate phosphatase-2 activity regulates S-phase entry of the cell cycle in Rat2 fibroblasts (2006), J. Biol. Chem., 281, 9297-9306.
[Harris 2007] Harris, T.E.; Huffman, T.A.; Chi, A.; Shabanowitz, J.; Hunt, D.F.; Kumar, A.; Lawrence, J.C. Insulin controls subcellular localization and multisite phosphorylation of the phosphatidic acid phosphatase, lipin 1 (2007), J. Biol. Chem., 282, 277-286.
[Nakamura 2007] Nakamura, Y.; Tsuchiya, M.; Ohta, H. Plastidic phosphatidic acid phosphatases identified in a distinct subfamily of lipid phosphate phosphatases with prokaryotic origin (2007), J. Biol. Chem., 282, 29013-29021.
[Sigal 2007] Sigal, Y.J.; Quintero, O.A.; Cheney, R.E.; Morris, A.J. Cdc42 and ARP2/3-independent regulation of filopodia by an integral membrane lipid-phosphatase-related protein (2007), J. Cell Sci., 120, 340-352.
[Albert 2008] Albert, D.; Pergola, C.; Koeberle, A.; Dodt, G.; Steinhilber, D.; Werz, O. The role of diacylglyceride generation by phospholipase D and phosphatidic acid phosphatase in the activation of 5-lipoxygenase in polymorphonuclear leukocytes (2008), J. Leukoc. Biol., 83, 1019-1027.
[McDermott 2006] McDermott, M.I.; Sigal, Y.J.; Crump, J.S.; Morris, A.J. Enzymatic analysis of lipid phosphate phosphatases (2006), Methods, 39, 169-179.
[Carman 2007] Carman, G.M.; Wu, W.I. Lipid phosphate phosphatases from Saccharomyces cerevisiae (2007), Methods Enzymol., 434, 305-315.
[Carman 2006] Carman, G.M.; Han, G.S. Roles of phosphatidate phosphatase enzymes in lipid metabolism (2006), Trends Biochem. Sci., 31, 694-699.
[Theofilopoulos 2008] Theofilopoulos, S.; Lykidis, A.; Leondaritis, G.; Mangoura, D. Novel function of the human presqualene diphosphate phosphatase as a type II phosphatidate phosphatase in phosphatidylcholine and triacylglyceride biosynthesis pathways (2008), Biochim. Biophys. Acta, 1781, 731-742.
[Grkovich 2009] Grkovich, A.; Armando, A.; Quehenberger, O.; Dennis, E.A. TLR-4 mediated group IVA phospholipase A2 activation is phosphatidic acid phosphohydrolase 1 and protein kinase C dependent (2009), Biochim. Biophys. Acta, 1791, 975-982.
[Zhang 2008a] Zhang, Y.; Yang, Z.; Huang, X.; Peng, J.; Fei, X.; Gu, S.; Xie, Y.; Ji, C.; Mao, Y. Cloning, expression, and characterization of a thermostable PAP2L2, a new member of the type-2 phosphatidic acid phosphatase family from Geobacillus toebii T-85 (2008), Biosci. Biotechnol. Biochem., 72, 3134-3141.
[Grimsey 2008] Grimsey, N.; Han, G.S.; OHara, L.; Rochford, J.J.; Carman, G.M.; Siniossoglou, S. Temporal and spatial regulation of the phosphatidate phosphatases lipin 1 and 2 (2008), J. Biol. Chem., 283, 29166-29174.
[Carman 2009a] Carman, G.M.; Han, G. Phosphatidic acid phosphatase, a key enzyme in the regulation of lipid synthesis (2009), J. Biol. Chem., 284, 2593-2597.
[Reue 2008] Reue, K.; Brindley, D.N. Thematic Review Series: Glycerolipids. Multiple roles for lipins/phosphatidate phosphatase enzymes in lipid metabolism (2008), J. Lipid Res., 49, 2493-2503.
[Pasquare 2008] Pasquare, S.J.; Salvador, G.A.; Giusto, N.M. Involvement of lysophosphatidic acid, sphingosine 1-phosphate and ceramide 1-phosphate in the metabolization of phosphatidic acid by lipid phosphate phosphatases in bovine rod outer segments (2008), Neurochem. Res., 33, 1205-1215.
[Franca 2008] Franca, M.G.; Matos, A.R.; Darcy-Lameta, A.; Passaquet, C.; Lichtle, C.; Zuily-Fodil, Y.; Pham-Thi, A.T. Cloning and characterization of drought-stimulated phosphatidic acid phosphatase genes from Vigna unguiculata (2008), Plant Physiol. Biochem., 46, 1093-1100.
[Havriluk 2008] Havriluk, T.; Lozy, F.; Siniossoglou, S.; Carman, G. Colorimetric determination of pure Mg2+-dependent phosphatidate phosphatase activity (2008), Anal. Biochem., 373, 392-394.
[Han 2010] Han, G.S.; Carman, G.M. Characterization of the human LPIN1-encoded phosphatidate phosphatase isoforms (2010), J. Biol. Chem., 285, 14628-14638.
[Siniossoglou 2009] Siniossoglou, S. Lipins, lipids and nuclear envelope structure (2009), Traffic, 10, 1181-1187.
[Fakas 2011] Fakas, S.; Qiu, Y.; Dixon, J.L.; Han, G.S.; Ruggles, K.V.; Garbarino, J.; Sturley, S.L.; Carman, G.M. Phosphatidate phosphatase activity plays key role in protection against fatty acid-induced toxicity in yeast (2011), J. Biol. Chem., 286, 29074-29085.
[Cao 2014] Cao, H.; Sethumadhavan, K.; Grimm, C.C.; Ullah, A.H. Characterization of a soluble phosphatidic acid phosphatase in bitter melon (Momordica charantia) (2014), PLoS ONE, 9, e106403.
[Carman 2019b] Carman, G.M.; Han, G.S. Fat-regulating phosphatidic acid phosphatase a review of its roles and regulation in lipid homeostasis (2019), J. Lipid Res., 60, 2-6 .
[Guo 2015] Guo, A.; Cai, J.; Luo, X.; Zhang, S.; Hou, J.; Li, H.; Cai, X. Cloning and characterization of three Eimeria tenella lipid phosphate phosphatases (2015), PLoS ONE, 10, e122736 .
[Hardman 2017] Hardman, D.; McFalls, D.; Fakas, S. Characterization of phosphatidic acid phosphatase activity in the oleaginous yeast Yarrowia lipolytica and its role in lipid biosynthesis (2017), Yeast, 34, 83-91 .